Organism: Homo sapiens
Source: CORUM
Cell line: SK-N-SH cells
Purification: coimmunoprecipitation
Reference: PMID 27845895

Subunits (3):
- SMAD3 (SMAD family member 3): Mothers against decapentaplegic homolog 3
- HYAL2 (hyaluronidase 2): Hyaluronidase-2
- WWOX (WW domain containing oxidoreductase): WW domain-containing oxidoreductase

Complex: HYAL2-SMAD3-WWOX complex
